Pathway figure: Schematic diagram depicting the possible mechanisms
Paper: RTN4B‐mediated suppression of Sirtuin 2 activity ameliorates β‐amyloid pathology and cognitive impairment in Alzheimer's disease mouse model. Yan Wang, et al. Aging Cell. 2020 Aug;19(8):e13194. PMC7431833, F6
Text mining of the figure suggests these Homo sapiens genes: BACE1, APP, SIRT2
Text mining of the figure suggests these Mus musculus genes: Ad, ac, Bace1, App, Sirt2

Caption: Schematic diagram depicting the possible mechanisms. In AD pathology, the imbalance of the APP metabolic pathway caused the abnormally accumulation and aggregation of Aβ in the brain, and the abnormal increase in the activity and expression of BACE1 is one of the most important causes for the Aβ accumulation in AD. Our study found that the inhibition of SIRT2 induces ubiquitination and degradation of RTN4B by deacetylating RTN4B, then the upregulation of RTN4B leading to the reduction of BACE1, suppress Aβ production, ultimately alleviates the cognitive decline of AD.
